Reaction: 3,6-diamino-10-methylacridinium (MNXM1365282) [side 1] = 3,6-diamino-10-methylacridinium (MNXM1365282) [side 2]
Mass and charge balanced. Transport between compartments.
Compounds:
- 3,6-diamino-10-methylacridinium (MNXM1365282; chebi:60585), C14H14N3, charge 1, SMILES C[N+]1=C2C=C(N)C=CC2=CC2=C1C=C(N)C=C2

The same reaction in each source database:
- ModelSEED: 10-methyl-3,6-diaminoacridinium chloride [inside] = 10-methyl-3,6-diaminoacridinium chloride [outside]

Names: acriflavine efflux

Source identifiers: ModelSEED rxn45356
MetaNetX MNXR186254
